Reaction: ATP:D-glycero-beta-D-manno-heptose 1-phosphate adenylyltransferase
KEGG reaction R05644

Equation:
ATP + D-glycero-beta-D-manno-Heptose 1-phosphate <=> Diphosphate + ADP-D-glycero-beta-D-manno-heptose

Compounds:
* ATP (C00002, C10H16N5O13P3)
* Diphosphate (C00013, H4P2O7)
* ADP-D-glycero-beta-D-manno-heptose (C06397, C17H27N5O16P2)
* D-glycero-beta-D-manno-Heptose 1-phosphate (C07838, C7H15O10P)

Substrate-product pairs:
* ADP-D-glycero-beta-D-manno-heptose / D-glycero-beta-D-manno-Heptose 1-phosphate (RC00002)

Pathways:
* Biosynthesis of various nucleotide sugars (map00541)
* Metabolic pathways (map01100)
* Biosynthesis of nucleotide sugars (map01250)

Modules:
* ADP-LDmanHep biosynthesis, sedoheptulose-7P => ADP-LDmanHep (M00064)

Enzymes:
* D-glycero-beta-D-manno-heptose 1-phosphate adenylyltransferase (EC 2.7.7.70)

Orthologs:
* D-beta-D-heptose 7-phosphate kinase / D-beta-D-heptose 1-phosphate adenosyltransferase (gmhC, hldE, K03272): E. coli hldE
* D-glycero-beta-D-manno-heptose 1-phosphate adenylyltransferase (rfaE2, K21345)

Cross-references:
* RHEA: 27468
